anandamide biosynthesis I (MetaCyc pathway; reactions matched in BKMS-react)

-  (EC 2.3.1.M82): phosphatidylethanolamine + 1-arachidonoyl-2-acyl-sn-glycero-3-phosphocholine = N-arachidonoyl-phosphatidylethanolamine + 1-lysophosphatidylcholine + H+
   note: natural substrates, generic
   ids: MetaCyc RXN-20503
- diacylglycerol cholinephosphotransferase (EC 2.7.8.2) [Homo sapiens CEPT1, CHPT1; Mus musculus Cept1, Chpt1; Saccharomyces cerevisiae S288C CPT1, EPT1; Arabidopsis thaliana AAPT1, AAPT2]: 1-arachidonoyl-2-acyl-sn-glycerol + CDP-choline = 1-arachidonoyl-2-acyl-sn-glycero-3-phosphocholine + CMP + H+
   note: natural substrates, generic
   ids: MetaCyc RXN-20511
- 1-acylglycerol-3-phosphate O-acyltransferase (EC 2.3.1.51) [Homo sapiens ABHD5, GPAT2, GPAT3, LCLAT1, MBOAT2, LPCAT1, LPCAT2, AGPAT1, AGPAT2, AGPAT3, AGPAT4, AGPAT5; Mus musculus Abhd5, Gpat2, Gpat3, Lclat1, Lpcat1, Lpcat2, Agpat1, Agpat2, Agpat3, Agpat4, Agpat5, Pnpla3; Saccharomyces cerevisiae S288C ALE1, ICT1, LOA1, SLC1; Escherichia coli K-12 plsC, yihG; Arabidopsis thaliana At4g24160, LPAT1, LPAT2, LPAT3, LPAT4, LPAT5, LPEAT1]: acyl-CoA + 1-arachidinoyl-sn-glycerol 3-phosphate = 1-arachidonoyl-2-acyl-sn-glycerol 3-phosphate + coenzyme A
   note: natural substrates, generic
   ids: MetaCyc RXN-20512
- glycerol-3-phosphate 1-O-acyltransferase (EC 2.3.1.15) [Homo sapiens GPAM, GPAT2, GPAT3, GPAT4; Mus musculus Gpam, Gpat2, Gpat3, Gpat4; Saccharomyces cerevisiae S288C SCT1, GPT2; Escherichia coli K-12 plsB, plsY; Arabidopsis thaliana GPAT1, GPAT2, GPAT3, GPAT5, GPAT7, GPAT8, GPAT9, ATS1]: arachidonoyl-CoA + sn-glycerol 3-phosphate = 1-arachidinoyl-sn-glycerol 3-phosphate + coenzyme A
   note: natural substrates
   ids: MetaCyc RXN-20513
- phospholipase D (EC 3.1.4.4) [Homo sapiens ENPP2, PLD1, PLD2; Mus musculus Enpp2, Pld1, Pld2; Saccharomyces cerevisiae S288C SPO14; Arabidopsis thaliana PLDALPHA1, PLDALPHA2, PLDALPHA3, PLDALPHA4, PLDBETA1, PLDBETA2, PLDDELTA, PLDGAMMA1, PLDGAMMA2, PLDGAMMA3, PLDZETA1, PLPZETA2]; N-acetylphosphatidylethanolamine-hydrolysing phospholipase D (EC 3.1.4.54) [Homo sapiens NAPEPLD; Mus musculus Napepld; Saccharomyces cerevisiae S288C FMP30]: N-arachidonoyl-phosphatidylethanolamine + H2O = phosphatidic acid + N-arachidonoylethanolamine
   note: natural substrates, generic
   ids: MetaCyc RXN-20502; BRENDA BS364664
- phospholipase A2 (EC 3.1.1.4) [Homo sapiens ABHD3, PLA2G1B, PLA2G4A, PLA2G4B, PLA2G4C, PLA2G4D, PLA2G4E, PLA2G4F, PLA2G3, PLA2G5, PLA2G2A, PLA2G2D; Mus musculus Abhd3, Pla2g1b, Pla2g4a, Pla2g4b, Pla2g4c, Pla2g4d, Pla2g4e, Pla2g4f, Pla2g3, Pla2g5, Pla2g2a, Pla2g2c; Saccharomyces cerevisiae S288C LPL1; Escherichia coli K-12 pldA; Arabidopsis thaliana PLA2-ALPHA, PLA2-BETA, PLA2-GAMMA, PLA2-DELTA]: N-arachidonoyl-phosphatidylethanolamine + H2O = N-arachidonoyl-2-lysophosphatidylethanolamine + fatty acid + H+
   note: natural substrates
   ids: MetaCyc RXN-20546
- phospholipase A1 (EC 3.1.1.32) [Homo sapiens ABHD3, DDHD1, LIPC, LIPG, LPL, PLA2G15, PLAAT1, PLAAT2, PLAAT3, PLAAT4, PLAAT5; Mus musculus Abhd3, Ddhd1, Lipc, Lipg, Lpl, Pla2g15, Plaat1, Plaat3, Plaat5; Escherichia coli K-12 pldA; Arabidopsis thaliana LCAT3, DAD1, DGL, PLIP1, PLIP2, PLIP3]: N-arachidonoyl-phosphatidylethanolamine + H2O = N-arachidonoyl-1-lysophosphatidylethanolamine + fatty acid + H+
   note: natural substrates
   ids: MetaCyc RXN-20560
- phosphatidate phosphatase (EC 3.1.3.4) [Homo sapiens LPIN1, LPIN2, LPIN3, PLPP1, PLPP2, PLPP3, PLPP4, PLPP5; Mus musculus Lpin1, Lpin2, Lpin3, Plpp1, Plpp2, Plpp3, Plpp4, Plpp5; Saccharomyces cerevisiae S288C APP1, DPP1, LPP1, PAH1; Escherichia coli K-12 pgpB; Arabidopsis thaliana PAH1, PAH2]: 1-arachidonoyl-2-acyl-sn-glycerol 3-phosphate + H2O = 1-arachidonoyl-2-acyl-sn-glycerol + phosphate
   note: natural substrates, generic
   ids: MetaCyc RXN-20514
- alkylglycerophosphoethanolamine phosphodiesterase (EC 3.1.4.39) [Homo sapiens ENPP2; Mus musculus Enpp2]: N-arachidonoyl-2-lysophosphatidylethanolamine + H2O = 2-lysophosphatidate + anandamide + H+
   note: natural substrates
   ids: MetaCyc RXN-20547
- phospholipase A2 (EC 3.1.1.4) [Homo sapiens ABHD3, PLA2G1B, PLA2G4A, PLA2G4B, PLA2G4C, PLA2G4D, PLA2G4E, PLA2G4F, PLA2G3, PLA2G5, PLA2G2A, PLA2G2D; Mus musculus Abhd3, Pla2g1b, Pla2g4a, Pla2g4b, Pla2g4c, Pla2g4d, Pla2g4e, Pla2g4f, Pla2g3, Pla2g5, Pla2g2a, Pla2g2c; Saccharomyces cerevisiae S288C LPL1; Escherichia coli K-12 pldA; Arabidopsis thaliana PLA2-ALPHA, PLA2-BETA, PLA2-GAMMA, PLA2-DELTA]: N-arachidonoyl-2-lysophosphatidylethanolamine + H2O = sn-glycero-3-phospho-N-(arachidonoyl)ethanolamine + fatty acid + H+
   note: natural substrates
   ids: MetaCyc RXN-20555
- phospholipase A2 (EC 3.1.1.4) [Homo sapiens ABHD3, PLA2G1B, PLA2G4A, PLA2G4B, PLA2G4C, PLA2G4D, PLA2G4E, PLA2G4F, PLA2G3, PLA2G5, PLA2G2A, PLA2G2D; Mus musculus Abhd3, Pla2g1b, Pla2g4a, Pla2g4b, Pla2g4c, Pla2g4d, Pla2g4e, Pla2g4f, Pla2g3, Pla2g5, Pla2g2a, Pla2g2c; Saccharomyces cerevisiae S288C LPL1; Escherichia coli K-12 pldA; Arabidopsis thaliana PLA2-ALPHA, PLA2-BETA, PLA2-GAMMA, PLA2-DELTA]: N-arachidonoyl-1-lysophosphatidylethanolamine + H2O = sn-glycero-3-phospho-N-(arachidonoyl)ethanolamine + fatty acid + H+
   note: natural substrates
   ids: MetaCyc RXN-20561
- glycerophosphodiester phosphodiesterase (EC 3.1.4.46) [Escherichia coli K-12 glpQ, ugpQ; Arabidopsis thaliana GDPD1, GDPD2, GDPD3, GDPD4, GDPD5, GDPD6, GDPDL1, GDPDL3, GDPDL4, GDPDL5, GDPDL6, GDPDL7; Bacillus subtilis subsp. subtilis str. 168 glpQ, yhdW]: sn-glycero-3-phospho-N-(arachidonoyl)ethanolamine + H2O = anandamide + sn-glycerol 3-phosphate + H+
   note: natural substrates
   ids: MetaCyc RXN-20556
Gene names in square brackets are Swiss-Prot proteins with that EC number.